NDN: pathway-derived functional interactions
Reactome functional interaction network. Organism: Homo sapiens.

NDN is functionally linked, without direction, to [same complex, shared input] NGF, NGFR, SORT1.
NDN is functionally linked, without direction, to [same complex] E2F1.